Organism: Shewanella frigidimarina (strain NCIMB 400)

Sub-pathway: lipid IV(A) from (3R)-3-hydroxytetradecanoyl-[acyl-carrier-protein] and UDP-N-acetyl-alpha-D-glucosamine
Step 2 of 6: UDP-3-O-acyl-N-acetylglucosamine deacetylase, gene lpxC (Sfri_3799), UniProt Q07WJ0, EC 3.5.1.108
  a UDP-3-O-[(3R)-3-hydroxyacyl]-N-acetyl-alpha-D-glucosamine + H2O = a UDP-3-O-[(3R)-3-hydroxyacyl]-alpha-D-glucosamine + acetate [RHEA:67816]
  Cofactors: Zn(2+)
  Evidence for the pathway: by sequence model
Step 4 of 6: UDP-2,3-diacylglucosamine hydrolase, gene lpxH (Sfri_2601), UniProt Q07ZX3, EC 3.6.1.54
  UDP-2-N,3-O-bis[(3R)-3-hydroxytetradecanoyl]-alpha-D-glucosamine + H2O = 2-N,3-O-bis[(3R)-3-hydroxytetradecanoyl]-alpha-D-glucosaminyl 1-phosphate + UMP + 2 H(+) [RHEA:25213]
  Cofactors: Mn(2+)
  Location: Cell inner membrane; Peripheral membrane protein; Cytoplasmic side
  Function: Hydrolyzes the pyrophosphate bond of UDP-2,3-diacylglucosamine to yield 2,3-diacylglucosamine 1-phosphate (lipid X) and UMP by catalyzing the attack of water at the alpha-P atom. Involved in the biosynthesis of lipid A, a phosphorylated glycolipid that anchors the lipopolysaccharide to the outer membrane of the cell.
  Evidence for the pathway: by sequence model
Step 6 of 6: Tetraacyldisaccharide 4'-kinase, gene lpxK (Sfri_2387), UniProt Q080T3, EC 2.7.1.130
  a lipid A disaccharide + ATP = a lipid IVA + ADP + H(+) [RHEA:67840]
  Evidence for the pathway: by sequence model

Pathway: lipid IV(A) biosynthesis (glycolipid biosynthesis) in Shewanella frigidimarina (strain NCIMB 400).
